Compound: 3-Sulfopropionyl-CoA
KEGG compound C23080

Properties
  Formula: C24H40N7O20P3S2
  Exact mass: 903.0982
  Mol weight: 903.67

Reactions
  3-Sulfopropionyl-CoA + ADP + Orthophosphate <=> 3-Sulfopropionate + ATP + CoA (R13572, EC 6.2.1.-)
  3-Oxopropane-1-sulfonate + CoA + NAD+ <=> 3-Sulfopropionyl-CoA + NADH + H+ (R13573, EC 1.2.1.-)

Pathways
  Sulfoquinovose metabolism (map00566)

Cross-references
  PubChem: 519518011
